Isopentenyl diphosphate biosynthesis via DXP pathway in Clostridium kluyveri (strain ATCC 8527 / DSM 555 / NBRC 12016 / NCIMB 10680 / K1)

Class: Isoprenoid biosynthesis

Sub-pathway: isopentenyl diphosphate from 1-deoxy-D-xylulose 5-phosphate
Step 1 of 6: 1-deoxy-D-xylulose 5-phosphate reductoisomerase, gene dxr (CKL_1423), UniProt A5N834, EC 1.1.1.267
  1-deoxy-D-xylulose 5-phosphate + NADPH + H(+) => 2-C-methyl-D-erythritol 4-phosphate + NADP(+) [RHEA:13717]
  Cofactors: Mg(2+), Mn(2+)
  Function: Catalyzes the NADPH-dependent rearrangement and reduction of 1-deoxy-D-xylulose-5-phosphate (DXP) to 2-C-methyl-D-erythritol 4-phosphate (MEP).
  Evidence for the pathway: by sequence model
Step 2 of 6: 2-C-methyl-D-erythritol 4-phosphate cytidylyltransferase, gene ispD (CKL_0200), UniProt A5N4M5, EC 2.7.7.60
  2-C-methyl-D-erythritol 4-phosphate + CTP + H(+) = 4-CDP-2-C-methyl-D-erythritol + diphosphate [RHEA:13429]
  Evidence for the pathway: by sequence model
Step 3 of 6: 4-diphosphocytidyl-2-C-methyl-D-erythritol kinase, gene ispE (CKL_3724), UniProt A5N3L3, EC 2.7.1.148
  4-CDP-2-C-methyl-D-erythritol + ATP = 4-CDP-2-C-methyl-D-erythritol 2-phosphate + ADP + H(+) [RHEA:18437]
  Evidence for the pathway: by sequence model
Step 4 of 6: 2-C-methyl-D-erythritol 2,4-cyclodiphosphate synthase, gene ispF (CKL_3774), UniProt A5N3R3, EC 4.6.1.12
  4-CDP-2-C-methyl-D-erythritol 2-phosphate = 2-C-methyl-D-erythritol 2,4-cyclic diphosphate + CMP [RHEA:23864]
  Cofactors: a divalent metal cation
  Function: Involved in the biosynthesis of isopentenyl diphosphate (IPP) and dimethylallyl diphosphate (DMAPP), two major building blocks of isoprenoid compounds. Catalyzes the conversion of 4-diphosphocytidyl-2-C-methyl-D-erythritol 2-phosphate (CDP-ME2P) to 2-C-methyl-D-erythritol 2,4-cyclodiphosphate (ME-CPP) with a corresponding release of cytidine 5-monophosphate (CMP).
  Evidence for the pathway: by sequence model
